A drug

Properties:
* Formula: C31H51NO8
* Exact mass: 565.3615
* Mol weight: 565.74

Efficacy:
* Antibacterial

Class:
* Antibacterial
* DG01551  Macrolide antibiotic
* DG01876  16-Membered ring macrolide antibiotic

The drug described above: Repromicin (USAN/INN)
KEGG drug D05717

Classification:
* Drug groups > Antibacterial > DG01551  Macrolide antibiotic > DG01876  16-Membered ring macrolide antibiotic
* Antimicrobials > Antibacterials > Protein biosynthesis inhibitor > Macrolide

Cross-references:
* CAS: 56689-42-0
* PubChem: 47207378
* LigandBox: D05717
* NIKKAJI: J342.301H
